Enzyme: alanine carboxypeptidase
EC 3.4.17.6
Class: Hydrolases > Acting on peptide bonds (peptidases) > Metallocarboxypeptidases
Also called: N-benzoyl-L-alanine-amidohydrolase

Reaction
- Release of a C-terminal alanine from a peptide or a variety of pteroyl or acyl groups

Comment
- From soil bacteria. The enzyme from Corynebacterium equi also hydrolyses N-benzoylglycine and N-benzoyl-L-aminobutyric acid.

History
- EC 3.4.17.6 created 1972 as EC 3.4.12.11, transferred 1978 to EC 3.4.17.6

References
- Levy CC and Goldman P. Bacterial peptidases. 3. An enzyme specific for N-acyl linkages to alanine. J Biol Chem 244:4467-72 (1969) PMID:5806587
- Miyagawa E et al. Purification and properties of N-benzoyl-L-alanine amidohydrolase from Corynebacterium equii. Agric Biol Chem 50:1527-1531 (1986)
